# ROR2
Organism: Homo sapiens
Protein name: Tyrosine-protein kinase transmembrane receptor ROR2

Ligands in cell-cell communication lists:
WNT5A (Protein Wnt-5a): listed by Baccin 2019 (via LIANA), CellPhoneDB (via LIANA), CellPhoneDB v5, CellTalkDB, Cellinker (via LIANA), ConnectomeDB2025, EMBRACE (via LIANA), ICELLNET v2, LIANA consensus, LRdb, NicheNet v1, NicheNet v2, OmniPath ligrecextra, Qiao 2014, Ramilowski 2015, connectomeDB2020, iTALK; Signaling by WNT; ligand-receptor; Wnt pathway; secreted ligand; literature supported; predicted; stimulation; PMID 16602827, 12839624, 38780011, 39229119, 20215527, 18606138, 22017973, 21069266, 17203201, 23331499, 26690702
GDF5 (Growth/differentiation factor 5): listed by Baccin 2019 (via LIANA), CellTalkDB, Cellinker (via LIANA), ConnectomeDB2025, EMBRACE (via LIANA), HPMR (via LIANA), LIANA consensus, LRdb, NicheNet v1, NicheNet v2, OmniPath ligrecextra, Ramilowski 2015, connectomeDB2020, iTALK; secreted ligand; inferred from the human pair; literature supported; stimulation; PMID 26198319, 32196115, 15569154
WNT1 (Proto-oncogene Wnt-1): listed by CellPhoneDB (via LIANA), CellTalkDB, ConnectomeDB2025, ICELLNET v2, LIANA consensus, NicheNet v1, NicheNet v2, connectomeDB2020; Wnt pathway; secreted ligand; predicted; PMID 15388793
WNT3 (Proto-oncogene Wnt-3): listed by CellTalkDB, ConnectomeDB2025, ICELLNET v2, LIANA consensus, NicheNet v1, NicheNet v2; Wnt pathway; predicted; PMID 15388793
CTHRC1 (Collagen triple helix repeat-containing protein 1): listed by Cellinker (via LIANA), ConnectomeDB2025, LIANA consensus, NicheNet v2, connectomeDB2020; secreted ligand; PMID 18606138
ITM2B (Integral membrane protein 2B): listed by Cellinker (via LIANA), NicheNet v2
WNT3A (Protein Wnt-3a): listed by ICELLNET v2, NicheNet v1; Wnt pathway; predicted; PMID 15388793
CD320 (CD320 antigen): listed by NicheNet v2
CD99 (CD99 antigen): listed by NicheNet v1; predicted
Chloride ion: listed by MetaLinksDB; metabolite binding; score 800
DSC2 (Desmocollin-2): listed by NicheNet v1; predicted
DSG2 (Desmoglein-2): listed by NicheNet v1; predicted
EFNB1 (Ephrin-B1): listed by NicheNet v1; predicted
EFNB2 (Ephrin-B2): listed by NicheNet v1; predicted
JAG2 (Protein jagged-2): listed by NicheNet v1; predicted
PCDH7 (Protocadherin-7): listed by NicheNet v1; predicted
RTN4 (Reticulon-4): listed by NicheNet v1; predicted
Sulfate: listed by MetaLinksDB; metabolite binding; score 800
WNT11 (Protein Wnt-11): listed by ConnectomeDB2025; PMID 34911552
WNT2 (Protein Wnt-2): listed by NicheNet v1; predicted
WNT2B (Protein Wnt-2b): listed by ConnectomeDB2025; PMID 39229119
WNT4 (Protein Wnt-4): listed by NicheNet v1; predicted
WNT5B (Protein Wnt-5b): listed by ConnectomeDB2025; inferred from the human pair; PMID 38123680
WNT7A (Protein Wnt-7a): listed by NicheNet v1; predicted
WNT8A (Protein Wnt-8a): listed by ConnectomeDB2025; inferred from the human pair; PMID 30060804